MNXR108393: S-adenosyl-L-methionine:2-iodophenol O-methyltransferase

Reaction: S-adenosyl-L-homocysteine (MNXM1102167) + H(+) (MNXM1) + 1-iodo-2-methoxybenzene (MNXM4235) = S-adenosyl-L-methionine (MNXM1363767) + 2-iodophenol (MNXM4293)
Mass and charge balanced.
Compounds:
- S-adenosyl-L-homocysteine (MNXM1102167; chebi:57856), C14H20N6O5S, charge 0, SMILES NC1=NC=NC2=C1N=CN2[C@@H]1O[C@H](CSCC[C@H]([NH3+])C(=O)[O-])[C@@H](O)[C@H]1O
- H(+) (MNXM1; mnx:PROTON), H, charge 1, SMILES [H+]
- 1-iodo-2-methoxybenzene (MNXM4235; chebi:16355), C7H7IO, charge 0, SMILES COC1=CC=CC=C1I
- S-adenosyl-L-methionine (MNXM1363767; chebi:59789), C15H23N6O5S, charge 1, SMILES C[S+](CC[C@H]([NH3+])C(=O)[O-])C[C@H]1O[C@@H](N2C=NC3=C2N=CN=C3N)[C@H](O)[C@@H]1O
- 2-iodophenol (MNXM4293; chebi:16706), C6H5IO, charge 0, SMILES OC1=C(I)C=CC=C1
EC numbers: 2.1.1.26 (iodophenol O-methyltransferase)

The same reaction in each source database:
- KEGG R03746 (S-adenosyl-L-methionine:2-iodophenol O-methyltransferase): S-Adenosyl-L-methionine + 2-Iodophenol <=> S-Adenosyl-L-homocysteine + 2-Iodophenol methyl ether
- MetaCyc IODOPHENOL-O-METHYLTRANSFERASE-RXN: S-adenosyl-L-methionine + 2-iodophenol => H+ + S-adenosyl-L-homocysteine + 2-iodophenol methyl ether
- Rhea 14313: 2-iodophenol + S-adenosyl-L-methionine = 1-iodo-2-methoxybenzene + S-adenosyl-L-homocysteine + H(+)
- ModelSEED rxn02660 (S-Adenosyl-L-methionine:2-iodophenol O-methyltransferase; R03746; S-adenosyl-L-methionine:2-iodophenol O-methyltransferase; iodophenol O-methyltransferase): S-Adenosyl-L-methionine + 2-Iodophenol = S-Adenosyl-homocysteine + H+ + 2-Iodophenol methyl ether
